Reactions of EC class 5.1.99 outside named pathways (BKMS-react)

1. 16alpha-Hydroxysteroid = 16beta-hydroxysteroid
   enzyme: 16-hydroxysteroid epimerase (EC 5.1.99.2)
   note: general reaction; natural substrates, generic
   ids: KEGG R03228; MetaCyc 16-HYDROXYSTEROID-EPIMERASE-RXN; BRENDA BR205
2. (2S)-2-methylacyl-CoA = (2R)-2-methylacyl-CoA
   enzyme: alpha-methylacyl-CoA racemase (EC 5.1.99.4)
   note: natural substrates, generic
   ids: KEGG R04729; MetaCyc 5.1.99.4-RXN; BRENDA BR207
3. D-5-monosubstituted hydantoin = L-5-monosubstituted hydantoin
   enzyme: hydantoin racemase (EC 5.1.99.5)
   note: natural substrates, generic
   ids: MetaCyc RXN-9781; BRENDA BR48974
4. 7,8-dihydroneopterin = 7,8-dihydromonapterin
   enzyme: dihydroneopterin triphosphate 2'-epimerase (EC 5.1.99.7); 7,8-dihydroneopterin epimerase (EC 5.1.99.8)
   note: natural substrates
   ids: MetaCyc RXN-10856; SABIO-RK 15711; BRENDA BR51541
5. (5S)-5-benzylimidazolidine-2,4-dione = (5R)-5-benzylimidazolidine-2,4-dione
   enzyme: hydantoin racemase (EC 5.1.99.5)
   note: natural substrates
   ids: MetaCyc RXN-9387; BRENDA BS395103